Type: protein
Organism: Homo sapiens

Targets:
[this protein] up-regulates ATM by binding. PMID 18854157, PMID 21763684
[this protein] up-regulates NBN by binding. PMID 17713585
[this protein] up-regulates the activity of PIH1D1 by binding; regulator modified by phosphorylation:Ser688;Ser689;Ser561;Ser558. PMID 28436950
[this protein] is a component of [this protein]/RAD50/NBS1 (complex). PMID 17713585

Regulator: MRE11
Identifier: P49959
Protein name: Double-strand break repair protein MRE11